exopolyphosphatase
KEGG ortholog K01514
Symbol: PRUNE, PPX1
EC: 3.6.1.11

Reactions catalysed:
  Guanosine 3'-diphosphate 5'-triphosphate + H2O <=> Guanosine 3',5'-bis(diphosphate) + Orthophosphate (R03409)

Pathways:
  Purine metabolism (map00230)
  Metabolic pathways (map01100)

Diseases:
  Neurodevelopmental disorder with microcephaly (H02461)

Functional classification:
  Enzymes > 3. Hydrolases > 3.6  Acting on acid anhydrides > 3.6.1  In phosphorus-containing anhydrides > 3.6.1.11  exopolyphosphatase

Genes in model organisms:
  Homo sapiens (human): PRUNE1
  Mus musculus (house mouse): Prune1
  Drosophila melanogaster (fruit fly): pn
  Saccharomyces cerevisiae (budding yeast): PPX1
  Rattus norvegicus (rat): Prune1
  Danio rerio (zebrafish): prune1
  Schizosaccharomyces pombe (fission yeast): ppx1

Cross-references:
  COG: COG1227
  GO: 0004309

References:
  Lichko LP et al. Inactivation of PPX1 and PPN1 genes encoding exopolyphosphatases of Saccharomyces cerevisiae does not prevent utilization of polyphosphates as phosphate reserve. Biochemistry (Mosc) 73:985-9 (2008) doi:10.1134/S0006297908090046
  Tammenkoski M et al. Human metastasis regulator protein H-prune is a short-chain exopolyphosphatase. Biochemistry 47:9707-13 (2008) doi:10.1021/bi8010847
